Geranyl diphosphate biosynthesis in Catharanthus roseus (Madagascar periwinkle) (Vinca rosea)

Class: Isoprenoid biosynthesis

Sub-pathway: geranyl diphosphate from dimethylallyl diphosphate and isopentenyl diphosphate
Step 1 of 1: Geranylgeranyl pyrophosphate synthase, chloroplastic, gene GGPS1, UniProt Q42698, EC 2.5.1.-, 2.5.1.1, 2.5.1.29, 2.5.1.10
  isopentenyl diphosphate + dimethylallyl diphosphate = (2E)-geranyl diphosphate + diphosphate [RHEA:22408]
  isopentenyl diphosphate + (2E)-geranyl diphosphate = (2E,6E)-farnesyl diphosphate + diphosphate [RHEA:19361]
  isopentenyl diphosphate + (2E,6E)-farnesyl diphosphate = (2E,6E,10E)-geranylgeranyl diphosphate + diphosphate [RHEA:17653]
  Cofactors: Mg(2+)
  Location: Plastid, chloroplast
  Function: Catalyzes the trans-addition of the three molecules of IPP onto DMAPP to form geranylgeranyl pyrophosphate.
